MNXR146283: RE2249

Reaction: H(+) (MNXM1) + 13-cis-retinoate (MNXM58377) + O2 (MNXM735438) + NADPH (MNXM738702) = NADP(+) (MNXM5) + 5,8-epoxy-13-cis-retinoate (MNXM726413) + H2O (WATER)
Mass and charge balanced.
Compounds:
- H(+) (MNXM1; mnx:PROTON), H, charge 1, SMILES [H+]
- 13-cis-retinoate (MNXM58377; chebi:169952), C20H27O2, charge -1, SMILES CC1=C(/C=C/C(C)=C/C=C/C(C)=C\C(=O)[O-])C(C)(C)CCC1
- O2 (MNXM735438; chebi:15379), O2, charge 0, SMILES O=O
- NADPH (MNXM738702; chebi:57783), C21H26N7O17P3, charge -4, SMILES NC(=O)C1=CN([C@@H]2O[C@H](COP(=O)([O-])OP(=O)([O-])OC[C@H]3O[C@@H](N4C=NC5=C4N=CN=C5N)[C@H](OP(=O)([O-])[O-])[C@@H]3O)[C@@H](O)[C@H]2O)C=CC1
- NADP(+) (MNXM5; chebi:58349), C21H25N7O17P3, charge -3, SMILES NC(=O)C1=CC=C[N+]([C@@H]2O[C@H](COP(=O)([O-])OP(=O)([O-])OC[C@H]3O[C@@H](N4C=NC5=C4N=CN=C5N)[C@H](OP(=O)([O-])[O-])[C@@H]3O)[C@@H](O)[C@H]2O)=C1
- 5,8-epoxy-13-cis-retinoate (MNXM726413; biggM:CE2964), C20H27O3, charge -1, SMILES CC(C=CC=C(C)C1C=C2C(C)(C)CCCC2(C)O1)=CC(=O)[O-]
- H2O (WATER; mnx:WATER), H2O, charge 0, SMILES [H]O[H]

The same reaction in each source database:
- BiGG RE2249C (RE2249): H2O H2O + Nicotinamide adenine dinucleotide phosphate + 5,8-epoxy-13-cis-retinoate = H+ + Nicotinamide adenine dinucleotide phosphate - reduced + O2 O2 + 13-cis-retinoate
- VMH RE2249C: O2 + h + Nicotinamide adenine dinucleotide phosphate - reduced + 13-cis-retinoate => Water + Nicotinamide adenine dinucleotide phosphate + 5,8-epoxy-13-cis-retinoate
